# Voltage-gated calcium channels
Organism: Homo sapiens
Source: scConnect, family

Members (10):
CACNA1A, CACNA1B, CACNA1C, CACNA1D, CACNA1E, CACNA1F, CACNA1G, CACNA1H, CACNA1I, CACNA1S